Pathway figure: The yeast cyclin-dependent kinase routes carbon fluxes to fuel cell cycle progression
Paper: The yeast cyclin-dependent kinase routes carbon fluxes to fuel cell cycle progression. Jennifer C. Ewald, et al. Mol Cell. ;62(4):532-545. PMC4875507, Figure 5

Caption: (A) Changes in central carbon metabolism through the cell cycle in wild type and storage mutant cells. (B) Metabolic pathway enrichment analysis, comparing wild type and storage mutant cells through the cell cycle, identifies pathways with significant changes in metabolites. (C) Changes in valine biosynthesis, and (D) amino sugar metabolism through the cell cycle in wild type and storage mutant cells. Temporal profiles represent mean values of 2 individual biological and 2 technical replicates. The corresponding p-values are from a repeated measure corrected ANOVA comparing wild type and nth1Δnth2Δgph1Δ storage utilization mutants. (E–G) Fractional labeling of metabolites in (E) glycolysis (F) cell wall synthesis, and (G) nucleotides following addition of 13C ethanol to the media at 30 minutes after release. The addition of 13C ethanol resulted in 50 % of the ethanol in the media being labeled (see also ).
